peptidoglycan glycosyltransferase
Rhea reaction RHEA:23708 (part 2 of 2)

- Mycobacterium leprae (strain TN): rodA, Peptidoglycan glycosyltransferase RodA (Q50186; by similarity)
- Mycobacterium tuberculosis (strain ATCC 25618 / H37Rv): ponA2, Penicillin-binding protein A2 (I6YGX2; by similarity); ponA1, Penicillin-binding protein A1 (P71707; by similarity); ftsW, Probable peptidoglycan glycosyltransferase FtsW (P9WN97; by similarity); rodA, Peptidoglycan glycosyltransferase RodA (P9WN99; curator inference; PMID:29530985)
- Mycobacterium tuberculosis (strain CDC 1551 / Oshkosh): ftsW, Probable peptidoglycan glycosyltransferase FtsW (P9WN96; by similarity); rodA, Peptidoglycan glycosyltransferase RodA (P9WN98; by similarity)
- Mycolicibacterium smegmatis (strain ATCC 700084 / mc(2)155) (Mycobacterium smegmatis): ponA3, Penicillin-binding protein A3 (A0R0H1; by similarity); ponA2, Penicillin-binding protein A2 (A0R5I3; by similarity); ponA1, Penicillin-binding protein A1 (A0R7G2; by similarity)
- Neisseria cinerea: mrcA, Penicillin-binding protein 1A (O86088; by similarity)
- Neisseria flavescens: mrcA, Penicillin-binding protein 1A (O87626; by similarity)
- Neisseria gonorrhoeae: mrcA, Penicillin-binding protein 1A (O05131; by similarity); mtgA, Biosynthetic peptidoglycan transglycosylase (Q51005; by sequence model)
- Neisseria gonorrhoeae (strain ATCC 700825 / FA 1090): mtgA, Biosynthetic peptidoglycan transglycosylase (Q5F6F6; by sequence model); mrcA, Penicillin-binding protein 1A (Q5FAC7; by similarity)
- Neisseria gonorrhoeae (strain NCCP11945): mtgA, Biosynthetic peptidoglycan transglycosylase (B4RJ59; by sequence model); ftsW, Probable peptidoglycan glycosyltransferase FtsW (B4RQC6; by sequence model)
- Neisseria lactamica: mrcA, Penicillin-binding protein 1A (O87579; by similarity)
- Neisseria meningitidis: mtgA, Biosynthetic peptidoglycan transglycosylase (P69345; by similarity)
- Neisseria meningitidis serogroup A / serotype 4A (strain DSM 15465 / Z2491): mtgA, Biosynthetic peptidoglycan transglycosylase (P0A0Z3; by sequence model); mrcA, Penicillin-binding protein 1A (P0A0Z5; by similarity)
- Neisseria meningitidis serogroup B (strain ATCC BAA-335 / MC58): mtgA, Biosynthetic peptidoglycan transglycosylase (P0A0Z4; by sequence model); mrcA, Penicillin-binding protein 1A (P0A0Z6; by similarity)
- Neisseria meningitidis serogroup C (strain 053442): mtgA, Biosynthetic peptidoglycan transglycosylase (A9M2N3; by sequence model)
- Neisseria meningitidis serogroup C / serotype 2a (strain ATCC 700532 / DSM 15464 / FAM18): mtgA, Biosynthetic peptidoglycan transglycosylase (A1KVS7; by sequence model)
- Nitrobacter hamburgensis (strain DSM 10229 / NCIMB 13809 / X14): mtgA, Biosynthetic peptidoglycan transglycosylase (Q1QQI5; by sequence model)
- Nitrobacter winogradskyi (strain ATCC 25391 / DSM 10237 / CIP 104748 / NCIMB 11846 / Nb-255): mtgA, Biosynthetic peptidoglycan transglycosylase (Q3SVC8; by sequence model)
- Nitrosococcus halophilus (strain Nc4): ftsW, Probable peptidoglycan glycosyltransferase FtsW (D5BW25; by sequence model)
- Nitrosomonas europaea (strain ATCC 19718 / CIP 103999 / KCTC 2705 / NBRC 14298): mtgA, Biosynthetic peptidoglycan transglycosylase (Q82U73; by sequence model); ftsW, Probable peptidoglycan glycosyltransferase FtsW (Q82VS4; by sequence model)
- Nitrosomonas eutropha (strain DSM 101675 / C91 / Nm57): mtgA, Biosynthetic peptidoglycan transglycosylase (Q0AIQ0; by sequence model)
- Nitrosomonas sp. (strain Is79A3): ftsW, Probable peptidoglycan glycosyltransferase FtsW (F8GE40; by sequence model)
- Nitrosospira multiformis (strain ATCC 25196 / NCIMB 11849 / C 71): mtgA, Biosynthetic peptidoglycan transglycosylase (Q2YBM4; by sequence model)
- Paraburkholderia phymatum (strain DSM 17167 / CIP 108236 / LMG 21445 / STM815) (Burkholderia phymatum): mtgA, Biosynthetic peptidoglycan transglycosylase (B2JH09; by sequence model)
- Paraburkholderia phytofirmans (strain DSM 17436 / LMG 22146 / PsJN) (Burkholderia phytofirmans): mtgA, Biosynthetic peptidoglycan transglycosylase (B2SYS3; by sequence model)
- Paraburkholderia xenovorans (strain LB400): mtgA, Biosynthetic peptidoglycan transglycosylase (Q13U46; by sequence model)
- Pasteurella multocida (strain Pm70): mtgA, Biosynthetic peptidoglycan transglycosylase (Q9CNV0; by sequence model); ftsW, Probable peptidoglycan glycosyltransferase FtsW (Q9CPA9; by sequence model)
- Pectobacterium atrosepticum (strain SCRI 1043 / ATCC BAA-672) (Erwinia carotovora subsp. atroseptica): mtgA, Biosynthetic peptidoglycan transglycosylase (Q3V7N8; by sequence model)
- Pectobacterium carotovorum subsp. carotovorum (strain PC1): mtgA, Biosynthetic peptidoglycan transglycosylase (C6DIR2; by sequence model)
- Photobacterium profundum (strain SS9): ftsW, Probable peptidoglycan glycosyltransferase FtsW (Q6LMF5; by sequence model)
- Photorhabdus laumondii subsp. laumondii (strain DSM 15139 / CIP 105565 / TT01) (Photorhabdus luminescens subsp. laumondii): mtgA, Biosynthetic peptidoglycan transglycosylase (Q7N087; by sequence model)
- Polynucleobacter necessarius subsp. necessarius (strain STIR1): ftsW, Probable peptidoglycan glycosyltransferase FtsW (B1XT08; by sequence model)
- Pseudoalteromonas atlantica (strain T6c / ATCC BAA-1087): ftsW, Probable peptidoglycan glycosyltransferase FtsW (Q15Q16; by sequence model)
- Pseudoalteromonas translucida (strain TAC 125): ftsW, Probable peptidoglycan glycosyltransferase FtsW (Q3IG03; by sequence model)
- Pseudomonas aeruginosa (strain ATCC 15692 / DSM 22644 / CIP 104116 / JCM 14847 / LMG 12228 / 1C / PRS 101 / PAO1): mrcA, Penicillin-binding protein 1A (Q07806; by similarity); mtgA, Biosynthetic peptidoglycan transglycosylase (Q9I6B7; by sequence model)
- Pseudomonas entomophila (strain DSM 28517 / CCUG 61470 / CECT 7985 / L48): mtgA, Biosynthetic peptidoglycan transglycosylase (Q1IGD6; by sequence model)
- Pseudomonas fluorescens (strain ATCC BAA-477 / NRRL B-23932 / Pf-5): mtgA, Biosynthetic peptidoglycan transglycosylase (Q4K4C2; by sequence model)
- Pseudomonas fluorescens (strain Pf0-1): mtgA, Biosynthetic peptidoglycan transglycosylase (Q3K584; by sequence model)
- Pseudomonas fluorescens (strain SBW25): mtgA, Biosynthetic peptidoglycan transglycosylase (C3K3M0; by sequence model); ftsW, Probable peptidoglycan glycosyltransferase FtsW (C3KCS9; by sequence model)
- Pseudomonas putida (strain ATCC 47054 / DSM 6125 / CFBP 8728 / NCIMB 11950 / KT2440): mtgA, Biosynthetic peptidoglycan transglycosylase (Q88CS3; by sequence model)
- Pseudomonas putida (strain ATCC 700007 / DSM 6899 / JCM 31910 / BCRC 17059 / LMG 24140 / F1): mtgA, Biosynthetic peptidoglycan transglycosylase (A5WAE0; by sequence model)
- Pseudomonas putida (strain GB-1): mtgA, Biosynthetic peptidoglycan transglycosylase (B0KN61; by sequence model)
- Pseudomonas putida (strain W619): mtgA, Biosynthetic peptidoglycan transglycosylase (B1J2G5; by sequence model)
- Pseudomonas savastanoi pv. phaseolicola (strain 1448A / Race 6) (Pseudomonas syringae pv. phaseolicola (strain 1448A / Race 6)): mtgA, Biosynthetic peptidoglycan transglycosylase (Q48CL6; by sequence model)
- Pseudomonas syringae pv. syringae (strain B728a): mtgA, Biosynthetic peptidoglycan transglycosylase (Q4ZM52; by sequence model)
- Pseudomonas syringae pv. tomato (strain ATCC BAA-871 / DC3000): mtgA, Biosynthetic peptidoglycan transglycosylase (Q88AF9; by sequence model)
- Ralstonia nicotianae (strain ATCC BAA-1114 / GMI1000) (Ralstonia solanacearum): mtgA, Biosynthetic peptidoglycan transglycosylase (Q8XVQ4; by sequence model)
- Rhizobium etli (strain ATCC 51251 / DSM 11541 / JCM 21823 / NBRC 15573 / CFN 42): mtgA, Biosynthetic peptidoglycan transglycosylase (Q2K330; by sequence model)
- Rhizobium etli (strain CIAT 652): mtgA, Biosynthetic peptidoglycan transglycosylase (B3PR74; by sequence model)
- Rhizobium johnstonii (strain DSM 114642 / LMG 32736 / 3841) (Rhizobium leguminosarum bv. viciae): mtgA, Biosynthetic peptidoglycan transglycosylase (Q1MAC8; by sequence model)
- Rhizobium leguminosarum bv. trifolii (strain WSM2304): mtgA, Biosynthetic peptidoglycan transglycosylase (B5ZU97; by sequence model)
- Rhizobium meliloti (strain 1021) (Ensifer meliloti) (Sinorhizobium meliloti): mtgA, Biosynthetic peptidoglycan transglycosylase (Q92L23; by sequence model)
- Rhodopseudomonas palustris (strain ATCC BAA-98 / CGA009): mtgA, Biosynthetic peptidoglycan transglycosylase (Q6NCE7; by sequence model)
- Rhodopseudomonas palustris (strain BisB5): mtgA, Biosynthetic peptidoglycan transglycosylase (Q13ED9; by sequence model)
- Rhodopseudomonas palustris (strain HaA2): mtgA, Biosynthetic peptidoglycan transglycosylase (Q2J2T4; by sequence model)
- Rhodopseudomonas palustris (strain TIE-1): mtgA, Biosynthetic peptidoglycan transglycosylase (B3QBD2; by sequence model)
- Rhodospirillum centenum (strain ATCC 51521 / SW): mtgA, Biosynthetic peptidoglycan transglycosylase (B6IWJ6; by sequence model)
- Rhodospirillum rubrum (strain ATCC 11170 / ATH 1.1.1 / DSM 467 / LMG 4362 / NCIMB 8255 / S1): mtgA, Biosynthetic peptidoglycan transglycosylase (Q2RYG3; by sequence model)
- Rickettsia bellii (strain RML369-C): mrcA, Penicillin-binding protein 1A (Q1RKC5; by similarity)
- Rickettsia conorii (strain ATCC VR-613 / Malish 7): mrcA, Penicillin-binding protein 1A (Q92G78; by similarity)
- Rickettsia felis (strain ATCC VR-1525 / URRWXCal2) (Rickettsia azadi): mrcA, Penicillin-binding protein 1A (Q4UK08; by similarity)
- Rickettsia prowazekii (strain Madrid E): mrcA, Penicillin-binding protein 1A (Q9ZCE9; by similarity)
- Rickettsia typhi (strain ATCC VR-144 / Wilmington): mrcA, Penicillin-binding protein 1A (Q68VU2; by similarity)
- Riesia pediculicola (strain USDA): ftsW, Probable peptidoglycan glycosyltransferase FtsW (D4G8R2; by sequence model)
- Saccharophagus degradans (strain 2-40 / ATCC 43961 / DSM 17024): ftsW, Probable peptidoglycan glycosyltransferase FtsW (Q21MH0; by sequence model)
- Salmonella agona (strain SL483): mtgA, Biosynthetic peptidoglycan transglycosylase (B5F6X7; by sequence model)
- Salmonella arizonae (strain ATCC BAA-731 / CDC346-86 / RSK2980): mtgA, Biosynthetic peptidoglycan transglycosylase (A9MNZ9; by sequence model)
- Salmonella choleraesuis (strain SC-B67): mtgA, Biosynthetic peptidoglycan transglycosylase (Q57JE2; by sequence model)
- Salmonella dublin (strain CT_02021853): mtgA, Biosynthetic peptidoglycan transglycosylase (B5FIQ6; by sequence model)
- Salmonella enteritidis PT4 (strain P125109): mtgA, Biosynthetic peptidoglycan transglycosylase (B5R0J9; by sequence model)
- Salmonella gallinarum (strain 287/91 / NCTC 13346): mtgA, Biosynthetic peptidoglycan transglycosylase (B5RES4; by sequence model)
- Salmonella heidelberg (strain SL476): mtgA, Biosynthetic peptidoglycan transglycosylase (B4TJQ1; by sequence model)
- Salmonella newport (strain SL254): mtgA, Biosynthetic peptidoglycan transglycosylase (B4T739; by sequence model)
- Salmonella paratyphi A (strain AKU_12601): mtgA, Biosynthetic peptidoglycan transglycosylase (B5BGN2; by sequence model)
- Salmonella paratyphi A (strain ATCC 9150 / SARB42): mtgA, Biosynthetic peptidoglycan transglycosylase (Q3V7K4; by sequence model)
- Salmonella paratyphi B (strain ATCC BAA-1250 / SPB7): mtgA, Biosynthetic peptidoglycan transglycosylase (A9N776; by sequence model)
- Salmonella paratyphi C (strain RKS4594): mtgA, Biosynthetic peptidoglycan transglycosylase (C0PZM1; by sequence model)
- Salmonella schwarzengrund (strain CVM19633): mtgA, Biosynthetic peptidoglycan transglycosylase (B4TWH8; by sequence model)
- Salmonella typhi: mtgA, Biosynthetic peptidoglycan transglycosylase (Q8Z3G0; by sequence model)
- Salmonella typhimurium (strain LT2 / SGSC1412 / ATCC 700720): mtgA, Biosynthetic peptidoglycan transglycosylase (Q8ZLR7; by sequence model)
- Shewanella amazonensis (strain ATCC BAA-1098 / SB2B): mtgA, Biosynthetic peptidoglycan transglycosylase (A1S3J2; by sequence model)
- Shewanella denitrificans (strain OS217 / ATCC BAA-1090 / DSM 15013): mtgA, Biosynthetic peptidoglycan transglycosylase (Q12Q34; by sequence model)
- Shewanella frigidimarina (strain NCIMB 400): mtgA, Biosynthetic peptidoglycan transglycosylase (Q07X68; by sequence model)
- Shewanella oneidensis (strain ATCC 700550 / JCM 31522 / CIP 106686 / LMG 19005 / NCIMB 14063 / MR-1): mtgA, Biosynthetic peptidoglycan transglycosylase (Q8EB02; by sequence model)
- Shewanella sediminis (strain HAW-EB3): ftsW, Probable peptidoglycan glycosyltransferase FtsW (A8FQ99; by sequence model)
- Shigella boydii serotype 4 (strain Sb227): mtgA, Biosynthetic peptidoglycan transglycosylase (Q31W84; by sequence model)
- Shigella dysenteriae serotype 1 (strain Sd197): mtgA, Biosynthetic peptidoglycan transglycosylase (Q32BC5; by sequence model)
- Shigella flexneri: mrdB, Peptidoglycan glycosyltransferase MrdB (P0ABG9; by sequence model)
- Shigella sonnei (strain Ss046): mtgA, Biosynthetic peptidoglycan transglycosylase (Q3YX33; by sequence model)
- Staphylococcus aureus (strain COL): mgt, Monofunctional glycosyltransferase (Q5HEQ0; by sequence model)
- Staphylococcus aureus (strain JH1): mgt, Monofunctional glycosyltransferase (A6U2X8; by sequence model)
- Staphylococcus aureus (strain JH9): mgt, Monofunctional glycosyltransferase (A5IU40; by sequence model)
- Staphylococcus aureus (strain MRSA252): mgt, Monofunctional glycosyltransferase (Q6GFI3; by sequence model)
- Staphylococcus aureus (strain MSSA476): mgt, Monofunctional glycosyltransferase (Q6G860; by sequence model)
- Staphylococcus aureus (strain MW2): mgt, Monofunctional glycosyltransferase (Q7A0I6; by sequence model)
- Staphylococcus aureus (strain Mu3 / ATCC 700698): mgt, Monofunctional glycosyltransferase (A7X3Z2; by sequence model)
- Staphylococcus aureus (strain Mu50 / ATCC 700699): mgt, Monofunctional glycosyltransferase (Q99T05; by sequence model)
- Staphylococcus aureus (strain N315): mgt, Monofunctional glycosyltransferase (Q7A4S6; by sequence model)
- Staphylococcus aureus (strain Newman): mgt, Monofunctional glycosyltransferase (A6QI56; by sequence model)
- Staphylococcus aureus (strain USA300 / TCH1516): mgt, Monofunctional glycosyltransferase (A8YY46; by sequence model)
- Staphylococcus aureus (strain USA300): mgt, Monofunctional glycosyltransferase (Q2FFM1; by sequence model)
- Staphylococcus aureus (strain bovine RF122 / ET3-1): mgt, Monofunctional glycosyltransferase (Q2YU13; by sequence model)
- Staphylococcus epidermidis (strain ATCC 12228 / FDA PCI 1200): mgt, Monofunctional glycosyltransferase (Q8CNQ3; by sequence model)
- Staphylococcus epidermidis (strain ATCC 35984 / DSM 28319 / BCRC 17069 / CCUG 31568 / BM 3577 / RP62A): mgt, Monofunctional glycosyltransferase (Q5HN60; by sequence model)
- Staphylococcus haemolyticus (strain JCSC1435): mgt, Monofunctional glycosyltransferase (Q4L7I0; by sequence model)
- Staphylococcus saprophyticus subsp. saprophyticus (strain ATCC 15305 / DSM 20229 / NCIMB 8711 / NCTC 7292 / S-41): mgt, Monofunctional glycosyltransferase (Q49YR9; by sequence model)
- Streptococcus oralis: ponA, Penicillin-binding protein 1A (Q00573; by similarity)
- Streptococcus pneumoniae serotype 2 (strain D39 / NCTC 7466): pbp2a, Penicillin-binding protein 2a (A0A0H2ZMF9; by similarity)
- Streptococcus pneumoniae serotype 4 (strain ATCC BAA-334 / TIGR4): ponA, Penicillin-binding protein 1A (Q04707; by similarity)
- Stutzerimonas stutzeri (strain A1501) (Pseudomonas stutzeri): mtgA, Biosynthetic peptidoglycan transglycosylase (A4VRK8; by sequence model)
- Synechocystis sp. (strain ATCC 27184 / PCC 6803 / Kazusa): ftsW, Probable peptidoglycan glycosyltransferase FtsW (P74180; by similarity)
- Taylorella equigenitalis (strain MCE9): ftsW, Probable peptidoglycan glycosyltransferase FtsW (E8UEF9; by sequence model)
- Thioalkalivibrio sp. (strain K90mix): ftsW, Probable peptidoglycan glycosyltransferase FtsW (D3SD93; by sequence model)
- Thioalkalivibrio sulfidiphilus (strain HL-EbGR7): ftsW, Probable peptidoglycan glycosyltransferase FtsW (B8GMM8; by sequence model)
- Thiobacillus denitrificans (strain ATCC 25259 / T1): mtgA, Biosynthetic peptidoglycan transglycosylase (Q3SFZ8; by sequence model)
- Thiomicrospira cyclica (strain DSM 14477 / JCM 11371 / ALM1) (Thioalkalimicrobium cyclicum): ftsW, Probable peptidoglycan glycosyltransferase FtsW (F6D9Q8; by sequence model)
- Thiomonas intermedia (strain K12) (Thiobacillus intermedius): ftsW, Probable peptidoglycan glycosyltransferase FtsW (D5X4H4; by sequence model)
- Tolumonas auensis (strain DSM 9187 / NBRC 110442 / TA 4): ftsW, Probable peptidoglycan glycosyltransferase FtsW (C4LA24; by sequence model)
- Treponema pallidum (strain DSM 117211 / Nichols): rodA, Peptidoglycan glycosyltransferase RodA (O83514; by sequence model)
- Trichlorobacter lovleyi (strain ATCC BAA-1151 / DSM 17278 / SZ) (Geobacter lovleyi): ftsW, Probable peptidoglycan glycosyltransferase FtsW (B3E3Y3; by sequence model)
- Variovorax paradoxus (strain EPS): ftsW, Probable peptidoglycan glycosyltransferase FtsW (E6UUM7; by sequence model)
- Vibrio cholerae serotype O1 (strain ATCC 39315 / El Tor Inaba N16961): mrcA, Penicillin-binding protein 1A (Q9KNU5; by similarity); mrcB, Penicillin-binding protein 1B (Q9KUC0; by similarity)
- Vibrio parahaemolyticus serotype O3:K6 (strain RIMD 2210633): mtgA, Biosynthetic peptidoglycan transglycosylase (Q87FR1; by sequence model)
- Vibrio vulnificus (strain YJ016): ftsW, Probable peptidoglycan glycosyltransferase FtsW (Q7MNV2; by sequence model)
- Wigglesworthia glossinidia brevipalpis: ftsW, Probable peptidoglycan glycosyltransferase FtsW (Q8D2Z5; by sequence model)
- Xanthomonas campestris pv. campestris (strain 8004): mtgA, Biosynthetic peptidoglycan transglycosylase (Q4UXB0; by sequence model)
- Xanthomonas campestris pv. campestris (strain ATCC 33913 / DSM 3586 / NCPPB 528 / LMG 568 / P 25): mtgA, Biosynthetic peptidoglycan transglycosylase (Q8P6V1; by sequence model)
- Xanthomonas campestris pv. campestris (strain B100): mtgA, Biosynthetic peptidoglycan transglycosylase (B0RQA5; by sequence model)
- Xanthomonas citri pv. citri (strain 306): mtgA, Biosynthetic peptidoglycan transglycosylase (Q8PI51; by sequence model)
- Xanthomonas euvesicatoria pv. vesicatoria (strain 85-10) (Xanthomonas campestris pv. vesicatoria): mtgA, Biosynthetic peptidoglycan transglycosylase (Q3BQP8; by sequence model)
- Xanthomonas oryzae pv. oryzae (strain KACC10331 / KXO85): ftsW, Probable peptidoglycan glycosyltransferase FtsW (Q5GW40; by sequence model); mtgA, Biosynthetic peptidoglycan transglycosylase (Q5H1V9; by sequence model)
- Xanthomonas oryzae pv. oryzae (strain MAFF 311018): mtgA, Biosynthetic peptidoglycan transglycosylase (Q2P4R3; by sequence model)
- Xylella fastidiosa (strain 9a5c): mtgA, Biosynthetic peptidoglycan transglycosylase (Q9PCR3; by sequence model); mrcA, Penicillin-binding protein 1A (Q9PGD4; by similarity)
- Xylella fastidiosa (strain M12): mtgA, Biosynthetic peptidoglycan transglycosylase (B0U2V1; by sequence model)
- Xylella fastidiosa (strain M23): mtgA, Biosynthetic peptidoglycan transglycosylase (B2I5D0; by sequence model)
- Xylella fastidiosa (strain Temecula1 / ATCC 700964): mrcA, Penicillin-binding protein 1A (Q87AW7; by similarity); mtgA, Biosynthetic peptidoglycan transglycosylase (Q87CI7; by sequence model)
- Yersinia enterocolitica serotype O:8 / biotype 1B (strain NCTC 13174 / 8081): mtgA, Biosynthetic peptidoglycan transglycosylase (A1JR77; by sequence model)
- Yersinia pestis: mtgA, Biosynthetic peptidoglycan transglycosylase (Q8ZB72; by sequence model)
- Yersinia pestis (strain Pestoides F): mtgA, Biosynthetic peptidoglycan transglycosylase (A4THK0; by sequence model)
- Yersinia pestis bv. Antiqua (strain Angola): mtgA, Biosynthetic peptidoglycan transglycosylase (A9R1R0; by sequence model)
- Yersinia pestis bv. Antiqua (strain Antiqua): mtgA, Biosynthetic peptidoglycan transglycosylase (Q1C1G0; by sequence model)
- Yersinia pestis bv. Antiqua (strain Nepal516): mtgA, Biosynthetic peptidoglycan transglycosylase (Q1CE18; by sequence model)
- Yersinia pseudotuberculosis serotype I (strain IP32953): mtgA, Biosynthetic peptidoglycan transglycosylase (Q3V7N9; by sequence model)
- Yersinia pseudotuberculosis serotype IB (strain PB1/+): mtgA, Biosynthetic peptidoglycan transglycosylase (B2K3Y6; by sequence model)
- Yersinia pseudotuberculosis serotype O:1b (strain IP 31758): mtgA, Biosynthetic peptidoglycan transglycosylase (A7FDY6; by sequence model)
- Yersinia pseudotuberculosis serotype O:3 (strain YPIII): mtgA, Biosynthetic peptidoglycan transglycosylase (B1JL77; by sequence model)

Literature: PMID:7006606, PMID:11320055, PMID:19458048, PMID:10542235, PMID:18165305, PMID:6389538, PMID:8772200
